Ganglioside GM2(d20:1(4E))
==========================

SwissLipids class SLM:000758549.
Synonyms: beta-D-GalNAc-(1->4)-[alpha-Neu5Ac-(2->3)]-beta-D-Gal-(1->4)-beta-D-Glc-(1<->1)-Cer(d20:1)(1-)
Parent class: Ganglioside GM2
Formula: C52H89N3O26R
SMILES: [C@@]1(O[C@H]([C@H](NC(=O)C)[C@H](C1)O)[C@@H]([C@H](O)CO)O)(C(=O)[O-])O[C@H]2[C@H]([C@H](O[C@H]([C@@H]2O)O[C@@H]3[C@H](O[C@@H](OC[C@@H]([C@@H](/C=C/CCCCCCCCCCCCCCC)O)NC(=O)*)[C@@H]([C@H]3O)O)CO)CO)O[C@H]4[C@@H]([C@H]([C@@H](O)[C@H](O4)CO)O)NC(C)=O
ChEBI: CHEBI:90471
Lipid structures in the class: 85